Possible Homo sapiens genes, matched automatically to the figure's text: CUL3, MT-RNR1, RNR1, MT-RNR2, RNR2, RNR3, RNR4

Caption: A model for Rad4–Rad23 and GG-NER E3 ligase function in DDR signalling and dNTP synthesis. The top left side and top middle panel of the figure shows the redundant two-pathway NER system as previously described (). Pathway I involves Rad23 and the 19S proteasome that control NER independently of de novo protein synthesis, while Pathway II involves Rad4 ubiquitination by the GG-NER E3 ligase that regulates the gene expression of DUN1 and DDR2 and other genes described in this study. Ubiquitination of Rad4 (left panel) drives dissociation of the Rad4–Rad23 complex from the promoter region of STRE containing genes. DUN1 is shown as an example. This loss of occupancy promotes increased gene expression. This example is specific for the STRE containing DUN1 gene and other genes from cluster 2 in Figure . Rad4–Rad23 binding in the vicinity of the STRE may be direct or indirect. The central signalling cascade of Mec1-Rad53-Dun1 is represented in the middle section, including the RNR pathway as an important end-point in the bottom right panel. In response to DNA damage Crt1 is hyperphosphorylated by activated Dun1. Derepression of the RNR genes by Rad4–Rad23 and Crt1 results in enhanced expression of these genes and subsequent increase of the cellular dNTP pools. The transcription response of DUN1 and RNR1–4 provides downstream substrates for the DDR signalling pathway. How pathway II is activated in response to DNA damage remains to be determined.
Paper: UV induced ubiquitination of the yeast Rad4–Rad23 complex promotes survival by regulating cellular dNTP pools. Zheng Zhou, et al. Nucleic Acids Res. 2015 Sep 3;43(15):7360-7370. PMC4551923, F8
Pathway figure: Rad4–Rad23 and GG-NER E3 ligase function in DDR signalling and dNTP synthesis
